Reaction: H(+) [side 1] + ADP [side 1] + Chlorophyllide a [side 1] + phosphate [side 1] = ATP [side 1] + Chlorophyllide a [side 2] + H2O [side 1]
Mass and charge balanced. Transport between compartments.
Compounds:
- H(+) (MNXM1; mnx:PROTON), H, charge 1, SMILES [H+]
- ADP (MNXM40333; chebi:456216), C10H12N5O10P2, charge -3, SMILES NC1=NC=NC2=C1N=CN2[C@@H]1O[C@H](COP(=O)([O-])OP(=O)([O-])[O-])[C@@H](O)[C@H]1O
- Chlorophyllide a (MNXM735405; biggM:chlld)
- phosphate (MNXM9; chebi:43474), HO4P, charge -2, SMILES [H]OP(=O)([O-])[O-]
- ATP (MNXM3; chebi:30616), C10H12N5O13P3, charge -4, SMILES NC1=NC=NC2=C1N=CN2[C@@H]1O[C@H](COP(=O)([O-])OP(=O)([O-])OP(=O)([O-])[O-])[C@@H](O)[C@H]1O
- H2O (WATER; mnx:WATER), H2O, charge 0, SMILES [H]O[H]

The same reaction in each source database:
- BiGG: ADP C10H12N5O10P2 [chloroplast] + Chlorophyllide a [chloroplast] + H+ [chloroplast] + Phosphate [chloroplast] = ATP C10H12N5O13P3 [chloroplast] + Chlorophyllide a [u] + H2O H2O [chloroplast]

Names: Chlorophyllide a transport via ABC system, thylakoid lumen

Source identifiers: BiGG CHLDA1tu
MetaNetX MNXR96680
